Reaction: Uracil (MNXM1368457) + O-acetyl-L-serine (MNXM418) = H(+) (MNXM1) + acetate (MNXM26) + 3-(uracil-1-yl)-L-alanine (MNXM3478)
Mass and charge balanced.
Compounds:
- Uracil (MNXM1368457; seedM:cpd00092), C4H4N2O2, charge 0, SMILES O=C1CC=NC(=O)N1
- O-acetyl-L-serine (MNXM418; chebi:58340), C5H9NO4, charge 0, SMILES CC(=O)OC[C@H]([NH3+])C(=O)[O-]
- H(+) (MNXM1; mnx:PROTON), H, charge 1, SMILES [H+]
- acetate (MNXM26; chebi:30089), C2H3O2, charge -1, SMILES CC(=O)[O-]
- 3-(uracil-1-yl)-L-alanine (MNXM3478; chebi:57543), C7H9N3O4, charge 0, SMILES [NH3+][C@@H](CN1C=CC(=O)NC1=O)C(=O)[O-]

The same reaction in each source database:
- ModelSEED: Uracil + O-Acetyl-L-serine = Acetate + H+ + Willardiine
- ModelSEED: Uracil + O-Acetyl-L-serine = Acetate + H+ + willardiine

Names: O3-acetyl-L-serine:uracil 1-(2-amino-2-carboxyethyl)transferase; 3-O-acetyl-L-serine:uracil 1-(2-amino-2-carboxyethyl)transferase; O3-acetyl-L-serine acetate-lyase (adding uracil); R03131; isowillardiine synthase; uracilylalanine synthase; willardiine synthase; RXN-7541.c
EC numbers: 2.5.1.53 (uracilylalanine synthase)
Source identifiers: ModelSEED rxn02245, ModelSEED rxn24304
MetaNetX MNXR195708
